MNXR148091: trans-4-Hydroxy-L-proline:(acceptor) oxidoreductase

Reaction: FADH2 + (3R,5S)-1-pyrroline-3-hydroxy-5-carboxylate + 3 H(+) = FAD + trans-4-hydroxy-L-proline
Mass and charge balanced.
EC numbers: 1.5.-.-

The same reaction in each source database:
- ModelSEED rxn02359 (trans-4-Hydroxy-L-proline:(acceptor) oxidoreductase; R03295; trans-4-Hydroxy-L-proline:(FAD) oxidoreductase; trans-4-Hydroxy-L-proline:NAD+ oxidoreductase): FAD + trans-4-Hydroxy-L-proline = H+ + FADH2 + 3-Hydroxy-L-1-pyrroline-5-carboxylate
- ModelSEED rxn30702 (HYDROXYPRODEHYDROG-RXN; reac_432): FAD + 4-hydroxy-L-proline = FADH2 + 3-Hydroxy-L-1-pyrroline-5-carboxylate
